Metabotropic actions of kainate receptors (KARs) in the regulation of glutamate release in the hippocampus
Non-canonical Mechanisms of Presynaptic Kainate Receptors Controlling Glutamate Release. José V. Negrete-Díaz, et al. Front Mol Neurosci. 2018;11:128. PMC5920280, F1

Metabotropic actions of kainate receptors (KARs) in the regulation of glutamate release in the hippocampus. (A) Experimental setup for studies in the hippocampus. (B) Metabotropic actions of KARs at CA3 Schaffer collaterals (SC)-CA1 pyramidal cell (PC) synapses. Schematic of signaling at the SC-CA1 synapse. KARs activation mediate a depression of EPSC amplitudes at SC-CA1 synapses which is abolished in slices treated with pertussis-toxin (PTX). The depression of the EPSC amplitude is not dependent on any protein kinase cascades. (C) Metabotropic action of KARs depressing and facilitating glutamate release at the MF-CA3 synapse. KAR activation by high concentrations of kainate (>100 nM) depresses glutamate release at MF-CA3 synapses, an effect that involves a Gi/o protein and the adenylate cyclase/cAMP/protein kinase A (AC/cAMP/PKA) pathway. KAR activation by low concentrations of kainate (<100 nM) facilitates glutamate release following activation of a Ca2+-calmodulin/AC/cAMP/PKA pathway.

Automatic matches of the figure's words to Homo sapiens gene names (unchecked): CA1, CA3, SAMD9L
